Organism: Homo sapiens
Source: Almen2009, classes

Members (6):
- MAL, MAL2, MALL, MYADM, PLLP, PLP2

Category: MAL;Other